anthraniloyl-CoA anthraniloyltransferase
KEGG reaction R11588

Equation:
Anthraniloyl-CoA + Malonyl-CoA <=> (2-Aminobenzoyl)acetyl-CoA + CoA + CO2

Compounds:
- CoA (C00010, C21H36N7O16P3S)
- CO2 (C00011, CO2)
- Malonyl-CoA (C00083, C24H38N7O19P3S)
- Anthraniloyl-CoA (C02247, C28H41N8O17P3S)
- (2-Aminobenzoyl)acetyl-CoA (C21452, C30H43N8O18P3S)

Enzymes:
- anthraniloyl-CoA anthraniloyltransferase (EC 2.3.1.262)

Orthologs:
- anthraniloyl-CoA anthraniloyltransferase (pqsD, K18003)

Comment:
- two-step reaction (see R11586+R11587)

Cross-references:
- RHEA: 50475
